Dip2c mouse PMID:32707302
GO-CAM causal activity model. Organism: Mus musculus.

Activities:
1. activity of Dip2c [PMID 32707302]
   is causally upstream of or within gene expression [PMID 32707302]
2. activity of Dip2c [PMID 32707302]
   is causally upstream of or within brain development [PMID 32707302]

Gene products: Dip2c